Identification and Characterization of a Juvenile Hormone Response Element and Its Binding Proteins
Identification and Characterization of a Juvenile Hormone Response Element and Its Binding Proteins. Yiping Li, et al. J Biol Chem. ;282(52):37605-37617. PMC3556787, F10

In the presence of high JH and 20E levels (larval molting stage), the mRNAs for FKBP39 and Chd64 are induced, and these proteins interact with EcR, USP, and Met and bind to the DmJHRE1 sequence. This could result increased expression of DmJHRE1-containing genes and reduction in expression of ecdysone response genes due to a decrease in availability of EcR and USP. 20E increases in the absence of JH (metamorphosis), the FKBP39 and Chd64 levels are low, and EcR heterodimerizes with the other members of the nuclear receptor superfamily, especially with the USP and other cofactors (, –), and induces the expression of ecdysone-response genes.
